securinine
Rattus norvegicus, Comparative Toxicogenomics Database, MeSH C000785

Effects on cell and tissue processes:
- securinine results in decreased positive regulation of isomerase activity, in PC12 Cells (PMID 28823167)
- [securinine results in decreased positive regulation of isomerase activity] which results in decreased protein disulfide isomerase activity, in PC12 Cells (PMID 28823167)
- securinine inhibits the reaction [tetrachlorobenzoquinone results in decreased positive regulation of mitochondrial membrane potential], in PC12 Cells (PMID 28823167)
- securinine affects the reaction [tetrachlorobenzoquinone results in increased positive regulation of neuron death], in PC12 Cells (PMID 28823167)
